A compound

[Reactions]
* (2R,3S,4S)-Leucoanthocyanidin + 2-Oxoglutarate + Oxygen <=> this compound + Succinate + CO2 + H2O (R11991, EC 1.14.20.4)
* this compound + H+ <=> Anthocyanidin with a 3-hydroxy group + H2O (R11992, EC 1.14.20.4)

This compound is (4S)- 2,3-Dehydroflavan-3,4-diol.
KEGG compound C21832
